Relations of Homo sapiens GFY in Comparative Toxicogenomics Database, through Pathway Commons

GFY is affected by (+)-catechin [PMID 24763279]; ethylparaben [PMID 37690743]; fulvestrant [PMID 31601247]; triclosan [PMID 30510588].